SRF1, Srf1p (Saccharomyces cerevisiae S288c)

Lipid-related gene in the LIPID MAPS Proteome Database (LMP007107). Gene ID 851423. UniProt Q12516.

Synonyms: -
Function: Regulator of phospholipase D (SPO14) which is required for SPO14 catalytic activity in mitotic cells. Essential to buffer the toxic effects of C16:0 platelet activating factor
Function: Regulator of phospholipase D (SPO14) which is required for SPO14 catalytic activity in mitotic cells. Essential to buffer the toxic effects of C16:0 platelet activating factor. {ECO:0000269 PubMed:21347278}.
Induction: During S phase of cell cycle
Induction: During S phase of cell cycle. {ECO:0000269 PubMed:16278933}.
Subcellular Location: Membrane {ECO:0000305}; Multi-pass membrane protein {ECO:0000305}.
Subcellular Location: Membrane ; Multi-pass membrane protein .
Subunit: Interacts with SPO14
Subunit: Interacts with SPO14. {ECO:0000269 PubMed:21347278}.
GO process: lipid catabolic process (IEA); positive regulation of catalytic activity (IMP)
GO component: integral component of membrane (IEA)